One subsystem of iKS1317 (BioModels BIOMD0000001087), a genome-scale metabolic model of an unnamed organism: 7 reactions and 11 genes.
The model assigns no subsystems; reactions are grouped by the KEGG pathway of their KEGG reaction, so a group may be only a fragment of its pathway.

1. acetyl-CoA C-acetyltransferase, EC 2.3.1.9
   2 Acetyl-CoA <-> Acetoacetyl-CoA + CoA  (cytoplasm)
   Genes: SCE25.20 or SCD35.09 or SC8F4.03 or SC5F2A.14 or SC6A5.37
   Rhea 21039; KEGG R00238; MetaNetX MNXR31450

2. 3-hydroxyacyl-CoA dehydrogenase (acetoacetyl-CoA), EC 1.1.1.35
   Acetoacetyl-CoA + H+ + NADH <-> (S)-3-Hydroxybutanoyl-CoA + NAD+  (cytoplasm)
   Genes: SC5F2A.15
   KEGG R01975; MetaNetX MNXR82944

3. 3-hydroxyacyl-CoA dehydratase (3-hydroxybutanoyl-CoA), EC 4.2.1.17
   (S)-3-Hydroxybutanoyl-CoA <-> Crotonoyl-CoA + H2O  (cytoplasm)
   Genes: SC5F2A.15 or SCD10.16
   Rhea 26561; KEGG R03026; MetaNetX MNXR3051

4. 5-aminopentanoate:2-oxoglutarate aminotransferase, EC 2.6.1.48
   5-Aminopentanoate + 2-Oxoglutarate <-> L-Glutamate + 5-Oxopentanoate  (cytoplasm)
   Rhea 10215; KEGG R02274; MetaNetX MNXR75896

5. glutarate-semialdehyde:NAD+ oxidoreductase, EC 1.2.1.20
   H2O + NAD+ + 5-Oxopentanoate <-> Glutarate + 2 H+ + NADH  (cytoplasm)
   Genes: gabD1 or gabD2 or SCO7035
   Rhea 12067; KEGG R02401; MetaNetX MNXR69266

6. glutaryl-CoA synthetase, EC 6.2.1.6
   ATP + CoA + Glutarate -> ADP + Glutaryl-CoA + Phosphate  (cytoplasm)
   Rhea 14172; KEGG R02402; MetaNetX MNXR31722

7. lysine decarboxylase, EC 4.1.1.18
   H+ + L-Lysine -> 1,5-Diaminopentane + CO2  (cytoplasm)
   Genes: SC5F8.21c
   Rhea 22355; KEGG R00462; MetaNetX MNXR69265

Genes: SCE25.20, SCD35.09, SC8F4.03, SC5F2A.14, SC6A5.37, SC5F2A.15, SCD10.16, SC5F8.21c, gabD1, gabD2, SCO7035

Subsystem: Lysine degradation